MNXR114071: reaction in the MetaNetX namespace

Reaction: 3-[(2-aminoethyl)sulfanyl]-6-ethyl-7-oxo-1-azabicyclo[3.2.0]heptane-2-carboxylic acid (MNXM147061) = Carbapenem biosynthesis intermediate 4 (MNXM148116)
Not balanced or not checked.
Compounds:
- 3-[(2-aminoethyl)sulfanyl]-6-ethyl-7-oxo-1-azabicyclo[3.2.0]heptane-2-carboxylic acid (MNXM147061; chebi:132289), C11H18N2O3S, charge 0, SMILES CCC1C(=O)N2C1CC(SCCN)C2C(=O)O
- Carbapenem biosynthesis intermediate 4 (MNXM148116; chebi:182768), C11H16N2O3S, charge 0, SMILES C/C=C1\C(=O)N2C1CC(SCCN)C2C(=O)O

The same reaction in each source database:
- KEGG R10755: C20823 <=> C20819
- ModelSEED rxn40485: 2 H+ + C20823 = C20819
